Caption: Sphingosine and ceramide pathway in SLS. Six metabolites were measured. Statistically significant metabolites in SLS are indicated by a number in parentheses corresponding to the ratio of mean SLS to mean controls. Metabolites that lack an associated number were either not measured or did not differ between the groups. Dashed arrow indicates a minor contribution of ceramide to sphingodienine synthesis. Deficiency of FALDH in SLS is indicated by a red X. FALDH, fatty aldehyde dehydrogenase; P-Eth, phosphoethanolamine
Paper: Untargeted Metabolomic Analysis of Sjögren–Larsson Syndrome Reveals a Distinctive Pattern of Multiple Disrupted Biochemical Pathways. Hongying Daisy Dai, et al. Metabolites. 2023 Jun;13(6). PMC10301067, F2
Pathway figure: Sphingosine and ceramide pathway in SLS
